Caption: Canonical Wnt signaling pathway. (A) Wnt off. When Wnt is not bound to the frizzled/lipoprotein receptor-related protein (LRP) coreceptor complex, Wnt/β-catenin signaling is inactive. The destruction complex can then phosphorylate β-catenin, which leads to β-catenin ubiquitination and corresponding proteasomal degradation. In the nucleus, the binding of Groucho to T-cell factor (TCF) inhibits the transcription of Wnt target genes. (B) Wnt on. Binding of the WNT ligand to the frizzled-LRP5/6 coreceptor recruits disheveled (Dvl) and Axin to disrupt the destruction complex. This then causes the accumulation of β-catenin, which translocates into the nucleus. β-catenin then binds to TCF/lymphoid enhancer factor (LEF) in the nucleus and activates the transcription of Wnt target genes.
Paper: Role of β-Catenin Activation in the Tumor Immune Microenvironment and Immunotherapy of Hepatocellular Carcinoma. Masahiro Morita, et al. Cancers (Basel). 2023 Apr;15(8). PMC10136695, F1
Pathway figure: Canonical Wnt signaling pathway
